MNXR160679: Transport of Phetyr, Extracellular

Reaction: PMF (MNXM01) [side 1] + Phenylalanyl-Tyrosine (MNXM744845) [side 1] = PMF (MNXM01) [side 2] + Phenylalanyl-Tyrosine (MNXM744845) [side 2]
Mass and charge balanced. Transport between compartments.
Compounds:
- PMF (MNXM01; mnx:PMF), H, charge 1, SMILES [H+]
- Phenylalanyl-Tyrosine (MNXM744845; biggM:phetyr), C18H20N2O4, charge 0, SMILES N[C@H](CC1=CC=CC=C1)C(=O)N[C@@H](CC1=CC=C(O)C=C1)C(=O)O

The same reaction in each source database:
- BiGG PHETYRt (Transport of Phetyr, Extracellular): H+ [cytosol] + Phenylalanyl-Tyrosine [cytosol] = H+ [extracellular] + Phenylalanyl-Tyrosine [extracellular]
- VMH PHETYRt: h [extracellular] + Phenylalanyl-Tyrosine [extracellular] => h [cytosol] + Phenylalanyl-Tyrosine [cytosol]
